Organism: Clostridium perfringens (strain SM101 / Type A)

Sub-pathway: (S)-dihydroorotate from bicarbonate
Step 1 of 3: Carbamoyl phosphate synthase large chain, gene carB (CPR_2576), UniProt Q0SPY4, EC 6.3.4.16, 6.3.5.5
  hydrogencarbonate + L-glutamine + 2 ATP + H2O = carbamoyl phosphate + L-glutamate + 2 ADP + phosphate + 2 H(+) [RHEA:18633]
  hydrogencarbonate + NH4(+) + 2 ATP = carbamoyl phosphate + 2 ADP + phosphate + 2 H(+) [RHEA:18029]
  Cofactors: Mg(2+), Mn(2+)
  Evidence for the pathway: by sequence model
Step 2 of 3: Aspartate carbamoyltransferase catalytic subunit, gene pyrB (CPR_1201), UniProt Q0STN4, EC 2.1.3.2
  carbamoyl phosphate + L-aspartate = N-carbamoyl-L-aspartate + phosphate + H(+) [RHEA:20013]
  Function: Catalyzes the condensation of carbamoyl phosphate and aspartate to form carbamoyl aspartate and inorganic phosphate, the committed step in the de novo pyrimidine nucleotide biosynthesis pathway.
  Evidence for the pathway: by sequence model

Sub-pathway: UMP from orotate
Step 1 of 2: Orotate phosphoribosyltransferase, gene pyrE (CPR_1196), UniProt Q0STN9, EC 2.4.2.10
  orotidine 5'-phosphate + diphosphate = orotate + 5-phospho-alpha-D-ribose 1-diphosphate [RHEA:10380]
  Cofactors: Mg(2+)
  Function: Catalyzes the transfer of a ribosyl phosphate group from 5-phosphoribose 1-diphosphate to orotate, leading to the formation of orotidine monophosphate (OMP).
  Evidence for the pathway: by sequence model
Step 2 of 2: Orotidine 5'-phosphate decarboxylase, gene pyrF (CPR_1199), UniProt Q0STN6, EC 4.1.1.23
  orotidine 5'-phosphate + H(+) = UMP + CO2 [RHEA:11596]
  Evidence for the pathway: by sequence model

Pathway: UMP biosynthesis via de novo pathway (pyrimidine metabolism) in Clostridium perfringens (strain SM101 / Type A).
